Organism: Saccharomyces cerevisiae S288C
Source: Gene Ontology annotations (SGD)

Targets (1):
- YPT7 (P32939), Rab family GTPase YPT7: target of guanyl-nucleotide exchange factor activity, direct assay, PMID 37463208

Protein: CPX-1674
Regulator gene: S000218061
